Organism: Streptococcus pyogenes

Sub-pathway: XMP from IMP
Step 1 of 1: Inosine-5'-monophosphate dehydrogenase, gene guaB, UniProt P0C0H6, EC 1.1.1.205
  IMP + NAD(+) + H2O = XMP + NADH + H(+) [RHEA:11708]
  Cofactors: K(+)
  Regulation: Mycophenolic acid (MPA) is a non-competitive inhibitor that prevents formation of the closed enzyme conformation by binding to the same site as the amobile flap. In contrast, mizoribine monophosphate (MZP) is a competitive inhibitor that induces the closed conformation. MPA is a potent inhibitor of mammalian IMPDHs but a poor inhibitor of the bacterial enzymes. MZP is a more potent inhibitor of bacterial IMPDH.
  Function: Catalyzes the conversion of inosine 5'-phosphate (IMP) to xanthosine 5'-phosphate (XMP), the first committed and rate-limiting step in the de novo synthesis of guanine nucleotides, and therefore plays an important role in the regulation of cell growth.
  Evidence for the pathway: by sequence model

Pathway: XMP biosynthesis via de novo pathway (purine metabolism) in Streptococcus pyogenes.
